Protein-hydroxyprolines (cpd27968) in ModelSEED biochemistry

formula C5H7NO2R2, charge 0; SMILES *C(=O)[C@@H]1C[C@@H](O)CN1*

Synonyms: a [protein]-(2S,4R)-4-hydroxy-L-proline; a [protein]-trans-4-hydroxy-L-proline; hydroxyproline residue; trans-4-hydroxy-L-proline residue

MetaCyc Protein-hydroxyprolines; ChEBI 61965

Consumed in:
- UDP-N-acetylglucosamine + Protein-hydroxyprolines <=> UDP + H+ + CPD-6242 (rxn17580, EC 2.4.1.229)
- UDP-L-arabinofuranose + Protein-hydroxyprolines <=> UDP + H+ + Proteins-hydroxyproline-arabinofuranoses (rxn47059, EC 2.4.2.58)